D-maltohexaono-1,5-lactone (cpd38385) in ModelSEED biochemistry

formula C36H60O31, charge 0; SMILES O=C1O[C@H](CO)[C@@H](O[C@H]2O[C@H](CO)[C@@H](O[C@H]3O[C@H](CO)[C@@H](O[C@H]4O[C@H](CO)[C@@H](O[C@H]5O[C@H](CO)[C@@H](O[C@H]6O[C@H](CO)[C@@H](O)[C@H](O)[C@H]6O)[C@H](O)[C@H]5O)[C@H](O)[C@H]4O)[C@H](O)[C@H]3O)[C@H](O)[C@H]2O)[C@H](O)[C@H]1O; InChIKey QYBQUOGVPYOWBW-UDVGAWOKSA-N

Synonyms: alpha-D-glucopyranosyl-(1->4)-alpha-D-glucopyranosyl-(1->4)-alpha-D-glucopyranosyl-(1->4)-alpha-D-glucopyranosyl-(1->4)-alpha-D-glucopyranosyl-(1->4)-D-glucono-1,5-lactone

ChEBI 143187

Formed in:
- O2 + Maltohexaose => H2O2 + D-maltohexaono-1,5-lactone (rxn54709)
Consumed in:
- H2O + D-maltohexaono-1,5-lactone => H+ + D-maltohexaonate (rxn54718)